linoleoyl-lipid Delta(9) conjugase
Rhea reaction RHEA:46440

Enzyme classification: EC 1.14.19.14, linoleoyl-lipid Delta(9) conjugase
Equation: a (9Z,12Z)-octadecadienoyl-containing glycerolipid + AH2 + O2 = a (8E,10E,12Z)-octadecatrienoyl-containing glycerolipid + A + 2 H2O
Participants:
- a (9Z,12Z)-octadecadienoyl-containing glycerolipid [linoleoyl-containing glycerolipid]: CHEBI:88351; formula C18H31OR, charge 0; SMILES *C(=O)CCCCCCC/C=C\C/C=C\CCCCC
- AH2 [hydrogen donor]: CHEBI:17499; formula H2R, charge 0; SMILES [H]*[H]
- O2 [dioxygen]: CHEBI:15379; formula O2, charge 0; SMILES O=O
- a (8E,10E,12Z)-octadecatrienoyl-containing glycerolipid [(8E,10E,12Z)-octadecatrienoyl-containing glycerolipid]: CHEBI:88257; formula C18H29OR, charge 0; SMILES *C(=O)CCCCCC/C=C/C=C/C=C\CCCCC
- A [hydrogen acceptor]: CHEBI:13193; formula R, charge 0; SMILES *
- 2 x H2O [water]: CHEBI:15377; formula H2O, charge 0; SMILES O
Reaction SMILES (left to right): *C(=O)CCCCCCC/C=C\C/C=C\CCCCC.[H]*[H].O=O>>*C(=O)CCCCCC/C=C/C=C/C=C\CCCCC.*.[H]O[H].[H]O[H]
Status: approved, chemically balanced.
Cross-references: MetaCyc RXN-8411

Enzymes curated in Swiss-Prot (2 proteins, 1 organisms):
- Calendula officinalis (Pot marigold): FAC2A, Fatty acid conjugase FAC2 B (Q9FPP7; experimental; PMID:11067856); FAC2A, Fatty acid conjugase FAC2 A (Q9FPP8; experimental; PMID:11067856, PMID:11161042)

Literature: PMID:11161042, PMID:11067856
